acyl-ACP(n+2) (cpd16208) in ModelSEED biochemistry

Formed in:
- NADH + trans-Delta-enoyl-acyl-ACP(n+2) <=> NAD + acyl-ACP(n+2) (rxn11186)
- NADPH + trans-Delta-enoyl-acyl-ACP(n+2) <=> NADP + acyl-ACP(n+2) (rxn11187)